# Adhesion GPCR
Organism: Homo sapiens
Source: ICELLNET complex, subfamily

Members (52):
ADCYAP1, ADCYAP1R1, ADGRA2, ADGRB1, ADGRB2, ADGRB3, ADGRE5, ADGRG1, ADGRG6, ADGRL1, ADGRL2, ADGRL3, C1QL1, C1QL2, C1QL3, C1QL4, COL3A1, COL4A1, COL4A2, COL4A3, COL4A4, COL4A5, COL4A6, FLRT1, FLRT2, FLRT3, ITGA5, ITGAV, ITGB1, ITGB3, ITGB5, LAMA2, LPAR1, NRXN1, NRXN2, NRXN3, PRNP, RTN4R, RTN4RL1, RTN4RL2, SDC1, SDC2, SHANK1, SHANK2, TAX1BP3, TENM1, TENM2, TENM3, TENM4, TGM2
THY1, UNC5D